Hyocholate (cpd17764) in ModelSEED biochemistry

formula C24H39O5, charge -1; SMILES C[C@H](CCC(=O)[O-])[C@H]1CC[C@H]2[C@@H]3[C@H](O)[C@H](O)[C@@H]4C[C@H](O)CC[C@]4(C)[C@H]3CC[C@]12C; InChIKey DKPMWHFRUGMUKF-KWXDGCAGSA-M

Synonyms: (3alpha,5beta,6alpha,7alpha)-3,6,7-trihydroxycholan-24-oate; 3alpha,6alpha,7alpha-Trihydroxy-5beta-cholan-24-oic acid; 3alpha,6alpha,7alpha-trihydroxy-5beta-cholan-24-oate; 6alpha-Hydroxychenodeoxycholic acid; Hyocholic acid; Iocholic acid; alpha-Hyocholic acid; alpha-hyocholate

KEGG C17649; ChEBI 133661

Consumed in:
- UDPglucuronate + Hyocholate <=> UDP + hyocholoyl-24-O-(beta-D-glucuronate) (rxn53390)
- UDPglucuronate + Hyocholate <=> UDP + H+ + hyocholate 6-O-(beta-D-glucuronate) (rxn53392)